ORC complex (origin recognition complex)

Organism: Homo sapiens

Subunits:
Origin recognition complex subunit 1 (ORC1, UniProt Q13415). Component of the origin recognition complex (ORC) that binds origins of replication. DNA-binding is ATP-dependent. The DNA sequences that define origins of replication have not been identified yet. ORC is required to assemble the pre-replication complex necessary to initiate DNA replication.
Origin recognition complex subunit 2 (ORC2, UniProt Q13416). Component of the origin recognition complex (ORC) that binds origins of replication. DNA-binding is ATP-dependent. The specific DNA sequences that define origins of replication have not been identified yet. ORC is required to assemble the pre-replication complex necessary to initiate DNA replication. Binds histone H3 and H4 trimethylation marks H3K9me3, H3K20me3 and H4K27me3. Stabilizes LRWD1, by protecting it from ubiquitin-mediated proteasomal degradation. Also stabilizes ORC3.
Origin recognition complex subunit 3 (ORC3, UniProt Q9UBD5). Component of the origin recognition complex (ORC) that binds origins of replication. DNA-binding is ATP-dependent. The specific DNA sequences that define origins of replication have not been identified yet. ORC is required to assemble the pre-replication complex necessary to initiate DNA replication. Binds histone H3 and H4 trimethylation marks H3K9me3, H3K27me3 and H4K20me3.
Origin recognition complex subunit 4 (ORC4, UniProt O43929). Component of the origin recognition complex (ORC) that binds origins of replication. DNA-binding is ATP-dependent. The specific DNA sequences that define origins of replication have not been identified yet. ORC is required to assemble the pre-replication complex necessary to initiate DNA replication. Binds histone H3 and H4 trimethylation marks H3K9me3, H3K27me3 and H4K20me3.
Origin recognition complex subunit 5 (ORC5, UniProt O43913). Component of the origin recognition complex (ORC) that binds origins of replication. DNA-binding is ATP-dependent. The specific DNA sequences that define origins of replication have not been identified yet. ORC is required to assemble the pre-replication complex necessary to initiate DNA replication.
Origin recognition complex subunit 6 (ORC6, UniProt Q9Y5N6). Component of the origin recognition complex (ORC) that binds origins of replication. DNA-binding is ATP-dependent. The specific DNA sequences that define origins of replication have not been identified yet. ORC is required to assemble the pre-replication complex necessary to initiate DNA replication. Does not bind histone H3 and H4 trimethylation marks H3K9me3, H3K27me3 and H4K20me3.